Organism: Bos taurus
Type: enzyme
EC: 1.2.1.28, 1.2.1.5, 1.2.1.7
General function: Energy production and conversion
Specific function: ALDHs play a major role in the detoxification of alcohol-derived acetaldehyde (Probable). They are involved in the metabolism of corticosteroids, biogenic amines, neurotransmitters, and lipid peroxidation (Probable). Oxidizes medium and long chain aldehydes into non-toxic fatty acids (By similarity). Preferentially oxidizes aromatic aldehyde substrates (By similarity). Comprises about 50 percent of corneal epithelial soluble proteins (By similarity). May play a role in preventing corneal damage caused by ultraviolet light (By similarity).

Associated metabolites:
NADP; NAD; Acetaldehyde

Protein: Aldehyde dehydrogenase, dimeric NADP-preferring (gene ALDH3A1, UniProt P30907, BMDBP00986)